PCDHGB4: pathway-derived functional interactions
Reactome functional interaction network. Organism: Homo sapiens.

- PCDHGB4 is acted on by [catalysis, same complex, shared input] CTNNB1.
- PCDHGB4 is functionally linked, without direction, to [same complex, shared input] ACTA1, ACTA2, ACTB, ACTBL2, ACTC1, ACTG1, ACTG2, CTNNA2.
- PCDHGB4 is functionally linked, without direction, to [same complex] CTNNA1, CTNNA3, CTNNAL1.
- PCDHGB4 is functionally linked, without direction, to [shared input] CDH1, CDH10, CDH11, CDH12, CDH13, CDH15, CDH16, CDH17, CDH18, CDH19, CDH20, CDH22, CDH23, CDH24, CDH3, CDH4, CDH5, CDH6, CDH7, CDH8, CDH9, CDHR1, CDHR2, CELSR1, CELSR2, CELSR3, DCHS1, FAT1, FAT2, PCDH1, PCDH10, PCDH11X, PCDH11Y, PCDH12, PCDH15, PCDH20, PCDH7, PCDH8, PCDH9, PCDHA1, PCDHA10, PCDHA11, PCDHA12, PCDHA13, PCDHA2, PCDHA3, PCDHA4, PCDHA5, PCDHA6, PCDHA7, PCDHA8, PCDHA9, PCDHAC1, PCDHAC2, PCDHB1, PCDHB10, PCDHB11, PCDHB12, PCDHB13, PCDHB14, PCDHB15, PCDHB16, PCDHB2, PCDHB3, PCDHB4, PCDHB5, PCDHB6, PCDHB7, PCDHB8, PCDHGA1, PCDHGA10, PCDHGA11, PCDHGA12, PCDHGA2, PCDHGA3, PCDHGA5, PCDHGA6, PCDHGA7, PCDHGA8, PCDHGB1, PCDHGB2, PCDHGB6, PCDHGB7, PCDHGC3, PCDHGC4, PCDHGC5.